JMJD family proteins in cancer and inflammation
JMJD family proteins in cancer and inflammation. Wang Manni, et al. Signal Transduct Target Ther. 2022;7:304. PMC9434538, F2

Representative diagram of the demethylating activities of JMJD family members in cancer and inflammation: JMJD3 demethylates tri-methylated Lys 27 on histone H3 and thus affects the transcription of inflammation-associated gene. JMJD6 is a 2OG oxygenase and catalyze methylarginine demethylation of histone H3/H4 residues, which regulates the transcription of cancer-related pathway genes such as MAPK signaling. Figure was created with Biorender (www.bioender.com)

Automatic matches of the figure's words to Homo sapiens gene names (unchecked): SMAD3, IRF4, ME1, JMJD6, ME2
Automatic matches of the figure's words to Mus musculus gene names (unchecked): Smad3, Irf4, Stat6, Me1, Jmjd6, Me2
